Regulated entity: ZBTB4
Type: protein
Organism: Homo sapiens
Identifier: Q9P1Z0
Protein name: Zinc finger and BTB domain-containing protein 4

Curated causal relations that act on it:
- HIPK2 (Homeodomain-interacting protein kinase 2) down-regulates the activity of ZBTB4 by phosphorylation at Thr983 (AAPPAPPtPPPPTLP), Thr797 (ERPGGTPtPVIAYSK), Thr795 (AAERPGGtPTPVIAY).
  Evidence (PMID 19448668; in vitro): The human protein kinase HIPK2 phosphorylates and downregulates the methyl-binding transcription factor ZBTB4.
- miRNA-576-5p (microRNA) destabilizes ZBTB4 by post transcriptional regulation.
  Evidence (PMID 36538280; Homo sapiens, HEK-293T cell): MiRNA-576-5p promotes endometrial cancer cell growth and metastasis by targeting ZBTB4